Spermidine biosynthesis

Organism: Oryza sativa
Source: Plant Reactome R-OSA-1119343; GO: spermidine biosynthetic process (GO:0008295)

Developed by Gramene.org

Part of: Amine and polyamine biosynthesis

Steps in order:

(1) Adenosylmethionine decarboxylase
Inputs: AdoMet
Outputs: CO2 + dc-AdoMet
Location: cytosol
Catalyst: adenosylmethionine decarboxylase, adenosylmethionine decarboxylase activity (EC 4.1.1.50)
Where:
  AdoMet = S-adenosyl-L-methionine zwitterion
  dc-AdoMet = S-adenosylmethioninaminium
  adenosylmethionine decarboxylase = any of adenosinemethionine decarboxylase (LOC_Os02g39790.1) (Os02g0611200), adenosinemethionine decarboxylase (LOC_Os04g42090) (SAMDC)
Followed by: step 2
Leads on, in another pathway, to: Spermine synthase (in Spermine biosynthesis)

(2) Spermidine synthase
Inputs: Putrescine + dc-AdoMet
Outputs: MTAD + SPM
Location: cytosol
Catalyst: spermidine synthase, spermidine synthase activity (EC 2.5.1.16)
Where:
  Putrescine = 1,4-butanediammonium
  MTAD = 5'-S-methyl-5'-thioadenosine
  SPM = spermidine(3+)
  spermidine synthase = any of spermidine synthase (LOC_OS02G15550), spermidine synthase (LOC_OS07G22600.1) (SPDSYN1), spermidine synthase (LOC_OS06G33710.1) (OsSPDS2)
Follows, from another pathway: N-carbamoylputrescine amidase (in Putrescine biosynthesis II); Agmatinase (in Putrescine biosynthesis I); Ornithine decarboxylase (in Putrescine biosynthesis III)

Genes (5): LOC_OS02G15550, Os02g0611200, OsSPDS2, SAMDC, SPDSYN1